Reaction: propanoate + (R)-lactoyl-CoA = propanoyl-CoA + (R)-lactate
Mass and charge balanced.
Compounds:
- propanoate (MNXM1094052; chebi:17272), C3H5O2, charge -1, SMILES CCC(=O)[O-]
- (R)-lactoyl-CoA (MNXM726794; chebi:70980), C24H36N7O18P3S, charge -4, SMILES C[C@@H](O)C(=O)SCCNC(=O)CCNC(=O)[C@H](O)C(C)(C)COP(=O)([O-])OP(=O)([O-])OC[C@H]1O[C@@H](N2C=NC3=C2N=CN=C3N)[C@H](O)[C@@H]1OP(=O)([O-])[O-]
- propanoyl-CoA (MNXM1364266; chebi:57392), C24H36N7O17P3S, charge -4, SMILES CCC(=O)SCCNC(=O)CCNC(=O)[C@H](O)C(C)(C)COP(=O)([O-])OP(=O)([O-])OC[C@H]1O[C@@H](N2C=NC3=C2N=CN=C3N)[C@H](O)[C@@H]1OP(=O)([O-])[O-]
- (R)-lactate (MNXM1371362; chebi:16004), C3H5O3, charge -1, SMILES C[C@@H](O)C(=O)[O-]

The same reaction in each source database:
- MetaCyc: propanoyl-CoA + (R)-lactate <=> propanoate + (R)-lactoyl-CoA
- ModelSEED: Propionyl-CoA + D-Lactate = Propionate + D-lactoyl-CoA

Names: LACCOA-RXN.c; propionate CoA-transferase
EC numbers: 2.8.3.-; 2.8.3.1 (propionate CoA-transferase)
Source identifiers: MetaCyc LACCOA-RXN, ModelSEED rxn20020
MetaNetX MNXR116012
